Pathway figure: Pathway enrichment analysis of progesterone (P4) treatment in PR isoform-expressing FE25 cells
Paper: Signaling Pathway Dissection After Progesterone Receptor Enhancement in an Immortalized Pre-Cancer Fallopian Tube Epithelial Cell Line. Yu-Hsun Chang, et al. Int J Mol Sci. 2026 May;27(9). PMC13163810, F6
Candidate Homo sapiens genes, from OCR of the figure and alias matching: SRC, RHOA, CTNNB1, SHE

Caption: Pathway enrichment analysis of progesterone (P4) treatment in PR isoform-expressing FE25 cells. Gene expression in (A) FE25-PR-A cells treated with P4 versus the untreated FE25-PR-A cells (n = 1 each) and in (B) FE25-PR-B cells treated with P4 versus the untreated FE25-PR-B cells (n = 1 each)
